Members of the FGFR signaling pathway
Signaling pathways in osteogenesis and osteoclastogenesis: Lessons from cranial sutures and applications to regenerative medicine. Justin B. Maxhimer, et al. Genes Dis. 2015 Mar;2(1):57-68. PMC4425620, F2

Members of the FGFR signaling pathway. FGFR receptors are characterized by two to three extracellular Ig-like domains and two tyrosine kinase domains that mediate downstream signaling. The FGF ligand is typically bound to heparan sulfate in the extracellular matrix in dimeric form. This allows potentially for binding of multiple FGFR. One of the negative regulators of FGFR signaling is Twist, a basic helix-loop-helix transcription factor.

Candidate Homo sapiens genes, from OCR of the figure and alias matching: FGF8, FGF1, FGFR3, FGF2, FGFR4, FGFRL1, FGF7, FGF19, FGFR1, TWIST1, FGF10, FGF11, FGF12, FGF9, FGF14, FGF20, FGF3, FGF13, FGF6, FGF18, FGF17, FGF16, FGF4, FGF5, FGF22, FGFR2, FGF21, FGF23
